Menaquinone biosynthesis in Ailuropoda melanoleuca (Giant panda)

Class: Quinol/quinone metabolism

Member: UbiA prenyltransferase domain-containing protein 1, gene UBIAD1, UniProt D2HKB0, EC 2.5.1.-, 2.5.1.39
  menadiol + (2E,6E,10E)-geranylgeranyl diphosphate => menaquinol-4 + diphosphate [RHEA:74083]
  all-trans-decaprenyl diphosphate + 4-hydroxybenzoate => 4-hydroxy-3-(all-trans-decaprenyl)benzoate + diphosphate [RHEA:44564]
  Location: Endoplasmic reticulum membrane; Multi-pass membrane protein. Golgi apparatus membrane; Multi-pass membrane protein. Mitochondrion membrane; Multi-pass membrane protein
  Function: Prenyltransferase that mediates the formation of menaquinone-4 (MK-4) and coenzyme Q10. MK-4 is a vitamin K2 isoform required for endothelial cell development. Mediates the conversion of phylloquinone (PK) into MK-4, probably by cleaving the side chain of phylloquinone (PK) to release 2-methyl-1,4-naphthoquinone (menadione; K3) and then prenylating it with geranylgeranyl pyrophosphate (GGPP) to form MK-4. Also plays a role in cardiovascular development independently of MK-4 biosynthesis, by acting as a coenzyme Q10 biosynthetic enzyme: coenzyme Q10, also named ubiquinone, plays an important antioxidant role in the cardiovascular system. Mediates biosynthesis of coenzyme Q10 in the Golgi membrane, leading to protect cardiovascular tissues from NOS3/eNOS-dependent oxidative stress.
  Evidence for the pathway: by similarity
